FUT1: innate immunity interactions
Curated in InnateDB. Organism: Homo sapiens.

- EGR1 interacts with FUT1 (physical association; FUT1 dna). chromatin immunoprecipitation array, monocyte, peripheral blood, PMID 19374776